Tolazoline
Mus musculus, Comparative Toxicogenomics Database, MeSH D014043

Interactions in context:
- [Tolazoline co-treated with Glucose] binds to PPARA protein (PMID 18812576)
- Tolazoline inhibits the reaction [Glucose inhibits the reaction [Palmitoyl Coenzyme A analog binds to PPARA protein]] (PMID 18812576)
